Abieta-7,13-dien-18,18-diol <=> Abietal + H2O
KEGG reaction R10078

[Equation]
Abieta-7,13-dien-18,18-diol <=> Abietal + H2O

[Compounds]
H2O (C00001, H2O)
Abietal (C11887, C20H30O)
Abieta-7,13-dien-18,18-diol (C20329, C20H32O2)

[Substrate-product pairs]
Abietal / Abieta-7,13-dien-18,18-diol (RC03083)

[Enzymes]
abieta-7,13-dien-18-ol hydroxylase (EC 1.14.14.145)

[Orthologs]
abieta-7,13-dien-18-ol hydroxylase (CYP720B, PTAO, K14040)

[Comment]
spontaneous
the second step of three-step reaction (see R12122, R10077+R10078+R12123)

[Cross-references]
RHEA: 32198
